Organism: Canis lupus familiaris
Source: CORUM 5.0

Subunits:
DAD1
DDOST
KRTCAP2
OSTC
RPN1
RPN2
SEC61A1
SEC61B
SEC61G
STT3A

Complex: Oligosaccharyltransferase OSTC-II